# Pantothenate kinase (coaA, b3974, UniProt P0A6I3); also called Pantothenic acid kinase, Rts protein

Organism: Escherichia coli K-12 MG1655
EC: 2.7.1.33
Location: Cytoplasm (Probable)
General function: Involved in pantothenate kinase activity
Specific function: ATP + (R)-pantothenate = ADP + (R)-4'- phosphopantothenate

## Reactions
Pantothenic acid + Adenosine triphosphate => Adenosine diphosphate + Hydrogen ion + D-4'-Phosphopantothenate + ADP

## Metabolites
4-Phosphopantothenoylcysteine; Adenosine triphosphate; ADP; D-4'-Phosphopantothenate; D-Pantothenoyl-L-cysteine; Hydrogen ion; Pantetheine; Pantetheine 4'-phosphate; Pantothenic acid

## Gene Ontology
Component: cell part; cytoplasm; intracellular part
Function: adenyl nucleotide binding; adenyl ribonucleotide binding; ATP binding; binding; catalytic activity; kinase activity; nucleoside binding; pantothenate kinase activity; purine nucleoside binding; transferase activity; transferase activity, transferring phosphorus-containing groups
Process: cellular metabolic process; coenzyme A biosynthetic process; coenzyme biosynthetic process; coenzyme metabolic process; cofactor metabolic process; metabolic process

## References
PMID 8265357, PMID 9278503, PMID 3073109, PMID 16738553, PMID 1328157, PMID 1311303